Relations of Homo sapiens TBX1 in Comparative Toxicogenomics Database, through Pathway Commons

TBX1 is affected by 4,4'-sulfonyldiphenol [PMID 27685785]; Copper [PMID 20971185]; FR900359 [PMID 37730182]; N(alpha)-methyl-L-tryptophan [PMID 31054353]; Resveratrol [PMID 23557933]; acrylamide [PMID 32763439]; aflatoxin B1 [PMID 30157460]; all-trans-retinoic acid [PMID 16323078, 21934132, 33167477]; benzo[a]pyrene [PMID 27901495, 30157460]; bisphenol A [PMID 27271280, 31601247]; fulvestrant [PMID 31601247]; hydrogen peroxide [PMID 20044591]; selenomethionine [PMID 17222674]; silicon dioxide [PMID 23806026]; sulforaphane [PMID 31838189]; testosterone enanthate [PMID 17440010]; valproic acid [PMID 29154799]; vanadyl sulfate [PMID 16330358].